Protein: Nr2c1 (nuclear receptor subfamily 2, group C, member 1)
Species: Mus musculus
Database: PhosphoSitePlus regulatory sites
Protein type: DNA-binding; Nuclear receptor
UniProt: Q505F1

Modified sites with a known effect (4):
- S185 phosphorylation: IEVSREKsSNCAAST | function: molecular association, regulation | protein binding: PCAF (induced) | note: this interaction is enhanced by S170 phosphorylation | PMID 16317770
- T210 phosphorylation: SPLAATPtFVTDSET | function: sumoylation; molecular association, regulation | protein binding: HDAC3 (induced); PML (induced) | note: triggers NR2C1 localization to promyelocytic leukemia (PML) nuclear bodies | PMID 18682553; 19204783
- K238 sumoylation: NIHPSGIkTEPAMLM | function: activity, inhibited | process: transcription, altered | PMID 18682553
- S568 phosphorylation: IGNVRIDsVIPHILK | function: protein stabilization | process: transcription, altered | PMID 16130175
